Paraquat (part 11 of 11)
Mus musculus, Comparative Toxicogenomics Database, MeSH D010269

- Silymarin inhibits the reaction [Paraquat results in increased positive regulation of NLRP3 inflammasome complex assembly], in Macrophages, Cell Line (PMID 29054699)
- Paraquat results in increased positive regulation of organ growth, in Lung (PMID 31174552)
- Lithium Chloride inhibits the reaction [Paraquat results in increased positive regulation of oxidative stress-induced cell death], in Schwann Cells, Cell Line (PMID 27788593)
- Paraquat results in increased positive regulation of oxidative stress-induced cell death, in Schwann Cells, Cell Line (PMID 27788593)
- Paraquat results in increased positive regulation of p38MAPK cascade, in Heart (PMID 27442881)
- Paraquat results in increased positive regulation of phagocytosis, in Microglia, Cell Line, Transformed (PMID 31299241)
- Paraquat results in increased positive regulation of protein homooligomerization, in Sciatic Nerve (PMID 27788593)
- [Paraquat results in increased positive regulation of protein homooligomerization] promotes the reaction [PMP22 protein binds to PMP22 protein], in Sciatic Nerve (PMID 27788593)
- ethyl 6-(N-(2-chloro-4-fluorophenyl)sulfamoyl)cyclohex-1-ene-1-carboxylate inhibits the reaction [Paraquat results in increased positive regulation of protein import into nucleus], in Microglia, Cell Line, Transformed (PMID 30584891)
- ethyl 6-(N-(2-chloro-4-fluorophenyl)sulfamoyl)cyclohex-1-ene-1-carboxylate inhibits the reaction [[Paraquat results in increased positive regulation of protein import into nucleus] which affects the localization of RELA protein], in Microglia, Cell Line, Transformed (PMID 30584891)
- HSPD1 protein promotes the reaction [Paraquat results in increased positive regulation of protein import into nucleus], in Microglia, Cell Line, Transformed (PMID 30584891)
- HSPD1 protein promotes the reaction [[Paraquat results in increased positive regulation of protein import into nucleus] which affects the localization of RELA protein], in Microglia, Cell Line, Transformed (PMID 30584891)
- Lithium Chloride inhibits the reaction [Paraquat results in increased positive regulation of protein import into nucleus], in Schwann Cells, Cell Line (PMID 27788593)
- Lithium Chloride inhibits the reaction [[Paraquat results in increased positive regulation of protein import into nucleus] which affects the localization of NFE2L2 protein], in Schwann Cells, Cell Line (PMID 27788593)
- Paraquat results in increased positive regulation of protein import into nucleus, in Schwann Cells, Cell Line (PMID 27788593)
- Paraquat results in increased positive regulation of protein import into nucleus, in Microglia, Cell Line, Transformed (PMID 30584891, 31299241)
- [Paraquat results in increased positive regulation of protein import into nucleus] which affects the localization of NFE2L2 protein, in Schwann Cells, Cell Line (PMID 27788593)
- [Paraquat results in increased positive regulation of protein import into nucleus] which affects the localization of RELA protein, in Microglia, Cell Line, Transformed (PMID 30584891, 31299241)
- Paraquat results in increased positive regulation of pyroptosis, in Kidney (PMID 38237652)
- Lithium Chloride inhibits the reaction [Paraquat results in increased positive regulation of reactive oxygen species biosynthetic process], in Schwann Cells, Cell Line (PMID 27788593)
- Paraquat results in increased positive regulation of reactive oxygen species biosynthetic process, in Macrophages, Cell Line (PMID 29054699)
- Paraquat results in increased positive regulation of reactive oxygen species biosynthetic process, in Schwann Cells, Cell Line (PMID 27788593)
- Paraquat results in increased positive regulation of reactive oxygen species biosynthetic process, in Kidney Tubules, Epithelial Cells, Cell Line (PMID 33838153)
- Paraquat results in increased positive regulation of reactive oxygen species biosynthetic process, in Kidney (PMID 33838153)
- rhyncophylline inhibits the reaction [Paraquat results in increased positive regulation of reactive oxygen species biosynthetic process], in Kidney Tubules, Epithelial Cells, Cell Line (PMID 33838153)
- rhyncophylline inhibits the reaction [Paraquat results in increased positive regulation of reactive oxygen species biosynthetic process], in Kidney (PMID 33838153)
- Silymarin inhibits the reaction [Paraquat results in increased positive regulation of reactive oxygen species biosynthetic process], in Macrophages, Cell Line (PMID 29054699)
- TOLLIP protein promotes the reaction [rhyncophylline inhibits the reaction [Paraquat results in increased positive regulation of reactive oxygen species biosynthetic process]], in Kidney Tubules, Epithelial Cells, Cell Line (PMID 33838153)
- Paraquat results in increased positive regulation of release of cytochrome c from mitochondria, in Kidney Tubules, Epithelial Cells, Cell Line (PMID 33838153)
- Paraquat results in increased positive regulation of release of cytochrome c from mitochondria, in Kidney (PMID 33838153)
- rhyncophylline inhibits the reaction [Paraquat results in increased positive regulation of release of cytochrome c from mitochondria], in Kidney Tubules, Epithelial Cells, Cell Line (PMID 33838153)
- rhyncophylline inhibits the reaction [Paraquat results in increased positive regulation of release of cytochrome c from mitochondria], in Kidney (PMID 33838153)
- Lithium Chloride inhibits the reaction [Paraquat results in increased positive regulation of superoxide anion generation], in Sciatic Nerve (PMID 27788593)
- Paraquat results in increased positive regulation of superoxide anion generation, in Cartilage, Articular, Chondrocytes, Cells, Cultured (PMID 26108578)
- Paraquat results in increased positive regulation of superoxide anion generation, in Sciatic Nerve (PMID 27788593)
- Paraquat results in increased positive regulation of superoxide anion generation, in Bone Marrow Cells, Macrophages, Cells, Cultured (PMID 28542246)
- Paraquat results in increased positive regulation of superoxide anion generation, in RAW 264.7 Cells (PMID 28542246)
- Curcumin inhibits the reaction [Paraquat results in decreased positive regulation of superoxide dismutase activity], in Lung (PMID 25461551)
- Paraquat results in decreased positive regulation of superoxide dismutase activity, in Lung (PMID 25461551)
- Paraquat results in increased positive regulation of superoxide dismutase activity, in Lung (PMID 25579023)
- Thalidomide promotes the reaction [Paraquat results in increased positive regulation of superoxide dismutase activity], in Lung (PMID 25579023)
- enterotoxin C, staphylococcal analog inhibits the reaction [Paraquat promotes the reaction [Mitogens results in increased positive regulation of T cell proliferation]], in Spleen, T-Lymphocytes (PMID 26099602)
- Paraquat promotes the reaction [Mitogens results in increased positive regulation of T cell proliferation], in Spleen, T-Lymphocytes (PMID 26099602)
- amlexanox inhibits the reaction [[Paraquat affects protein import into nucleus] which results in increased import of IRF3 protein], in Lung (PMID 32763286)
- amlexanox inhibits the reaction [[Paraquat affects protein import into nucleus] which results in increased import of IRF3 protein], in RAW 264.7 Cells (PMID 32763286)
- amlexanox inhibits the reaction [[Paraquat affects protein import into nucleus] which results in increased import of RELA protein], in Lung (PMID 32763286)
- amlexanox inhibits the reaction [[Paraquat affects protein import into nucleus] which results in increased import of RELA protein], in RAW 264.7 Cells (PMID 32763286)
- Paraquat affects protein import into nucleus, in Lung (PMID 32763286)
- Paraquat affects protein import into nucleus, in RAW 264.7 Cells (PMID 32763286)
- [Paraquat affects protein import into nucleus] which results in increased import of IRF3 protein, in Lung (PMID 32763286)
- [Paraquat affects protein import into nucleus] which results in increased import of IRF3 protein, in RAW 264.7 Cells (PMID 32763286)
- [Paraquat affects protein import into nucleus] which results in increased import of RELA protein, in Lung (PMID 32763286)
- [Paraquat affects protein import into nucleus] which results in increased import of RELA protein, in RAW 264.7 Cells (PMID 32763286)
- [SIRT6 protein mutant form results in decreased protein lysine deacetylase activity] promotes the reaction [Paraquat results in increased expression of HMOX1 mRNA], in Embryo, Mammalian, Fibroblasts, Cells, Cultured (PMID 31216030)
- Paraquat affects protein oxidation, in Kidney (PMID 30562684)
- Paraquat results in increased protein oxidation, in Sciatic Nerve (PMID 27788593)
- resolvin D1 inhibits the reaction [Paraquat affects protein oxidation], in Kidney (PMID 30562684)
- Paraquat results in increased protein targeting to lysosome, in Astrocytes, Cells, Cultured (PMID 28182653)
- [Paraquat results in increased protein targeting to lysosome] which affects the localization of LGALS3 protein, in Astrocytes, Cells, Cultured (PMID 28182653)
- benzyloxycarbonylleucyl-leucyl-leucine aldehyde inhibits the reaction [Paraquat results in increased proteolysis], in Embryo, Mammalian, Fibroblasts (PMID 22308036)
- lactacystin inhibits the reaction [Paraquat results in increased proteolysis], in Embryo, Mammalian, Fibroblasts (PMID 22308036)
- Paraquat results in increased proteolysis, in Embryo, Mammalian, Fibroblasts (PMID 22308036)
- Acetylcysteine inhibits the reaction [Paraquat results in increased reactive oxygen species biosynthetic process], in Brain, Lateral Ventricles, Neural Stem Cells, Cells, Cultured (PMID 30171970)
- Lithium Chloride inhibits the reaction [Paraquat results in increased reactive oxygen species biosynthetic process], in Brain, Lateral Ventricles, Neural Stem Cells, Cells, Cultured (PMID 30171970)
- Paraquat results in increased reactive oxygen species biosynthetic process, in Lung (PMID 26758514)
- Paraquat results in increased reactive oxygen species biosynthetic process, in Bone Marrow (PMID 29287252)
- Paraquat results in increased reactive oxygen species biosynthetic process, in Brain, Lateral Ventricles, Neural Stem Cells, Cells, Cultured (PMID 30171970)
- plant extract, Puerariae Radix inhibits the reaction [Paraquat results in increased reactive oxygen species biosynthetic process], in Lung (PMID 26758514)
- Acetylcysteine inhibits the reaction [[Paraquat affects reactive oxygen species metabolic process] which results in increased abundance of Reactive Oxygen Species], in Microglia, Cell Line, Transformed, Intracellular Space (PMID 34863858)
- Acetylcysteine inhibits the reaction [[Paraquat affects reactive oxygen species metabolic process] which results in increased abundance of Reactive Oxygen Species], in Lateral Ventricles, Cells, Cultured (PMID 31368586)
- amlexanox inhibits the reaction [[Paraquat affects reactive oxygen species metabolic process] which results in increased abundance of Reactive Oxygen Species], in Lung (PMID 32763286)
- amlexanox inhibits the reaction [[Paraquat affects reactive oxygen species metabolic process] which results in increased abundance of Reactive Oxygen Species], in RAW 264.7 Cells (PMID 32763286)
- Dexamethasone inhibits the reaction [[Paraquat affects reactive oxygen species metabolic process] which results in increased abundance of Reactive Oxygen Species], in Lung (PMID 21801858)
- Glyburide inhibits the reaction [[[Maneb co-treated with Paraquat] affects reactive oxygen species metabolic process] which results in increased abundance of Reactive Oxygen Species], in Mesencephalon (PMID 34052309)
- Glyburide inhibits the reaction [[[Paraquat co-treated with Maneb] affects reactive oxygen species metabolic process] which results in increased abundance of Reactive Oxygen Species], in Brain Stem (PMID 32375810)
- [Maneb co-treated with Paraquat] affects reactive oxygen species metabolic process, in Mesencephalon (PMID 34052309)
- [[Maneb co-treated with Paraquat] affects reactive oxygen species metabolic process] which results in increased abundance of Reactive Oxygen Species, in Mesencephalon (PMID 34052309)
- NFE2L2 protein affects the reaction [[Paraquat affects reactive oxygen species metabolic process] which results in increased abundance of Reactive Oxygen Species], in Hepatocytes, Cells, Cultured (PMID 29950142)
- Oleanolic Acid inhibits the reaction [[Paraquat affects reactive oxygen species metabolic process] which results in increased abundance of Reactive Oxygen Species], in Lung (PMID 21801858)
- Paraquat affects reactive oxygen species metabolic process, in Lung (PMID 21801858, 30744607, 32763286)
- Paraquat affects reactive oxygen species metabolic process, in Hepatocytes, Cells, Cultured (PMID 29950142)
- Paraquat affects reactive oxygen species metabolic process, in Hippocampus, Cell Line, Transformed (PMID 26447207)
- Paraquat affects reactive oxygen species metabolic process, in Embryo, Mammalian, Fibroblasts (PMID 25628599)
- Paraquat affects reactive oxygen species metabolic process, in RAW 264.7 Cells (PMID 32763286)
- Paraquat affects reactive oxygen species metabolic process, in Microglia, Cell Line, Transformed, Intracellular Space (PMID 34863858)
- Paraquat affects reactive oxygen species metabolic process, in Jejunum (PMID 34811946)
- [Paraquat affects reactive oxygen species metabolic process] which results in increased abundance of Reactive Oxygen Species, in Hepatocytes, Cells, Cultured (PMID 29950142)
- [Paraquat affects reactive oxygen species metabolic process] which results in increased abundance of Reactive Oxygen Species, in Lung (PMID 21801858, 30744607, 32763286)
- [Paraquat affects reactive oxygen species metabolic process] which results in increased abundance of Reactive Oxygen Species, in Hippocampus, Cell Line, Transformed (PMID 26447207)
- [Paraquat affects reactive oxygen species metabolic process] which results in increased abundance of Reactive Oxygen Species, in Embryo, Mammalian, Fibroblasts (PMID 25628599)
- [Paraquat affects reactive oxygen species metabolic process] which results in increased abundance of Reactive Oxygen Species, in RAW 264.7 Cells (PMID 32763286)
- [Paraquat affects reactive oxygen species metabolic process] which results in increased abundance of Reactive Oxygen Species, in Microglia, Cell Line, Transformed, Intracellular Space (PMID 34863858)
- [Paraquat affects reactive oxygen species metabolic process] which results in increased abundance of Reactive Oxygen Species, in Lateral Ventricles, Cells, Cultured (PMID 31368586)
- [Paraquat affects reactive oxygen species metabolic process] which results in increased abundance of Reactive Oxygen Species, in Jejunum (PMID 34811946)
- [Paraquat co-treated with Maneb] affects reactive oxygen species metabolic process, in Brain Stem (PMID 32375810)
- [[Paraquat co-treated with Maneb] affects reactive oxygen species metabolic process] which results in increased abundance of Reactive Oxygen Species, in Brain Stem (PMID 32375810)
- PER2 protein mutant form inhibits the reaction [[Paraquat affects reactive oxygen species metabolic process] which results in increased abundance of Reactive Oxygen Species], in Embryo, Mammalian, Fibroblasts (PMID 25628599)
- [PER2 protein mutant form results in decreased susceptibility to Paraquat] which affects reactive oxygen species metabolic process, in Embryo, Mammalian, Fibroblasts, Intracellular Space (PMID 25628599)
- [[PER2 protein mutant form results in decreased susceptibility to Paraquat] which affects reactive oxygen species metabolic process] which results in decreased abundance of Reactive Oxygen Species, in Embryo, Mammalian, Fibroblasts, Intracellular Space (PMID 25628599)
- ST2825 inhibits the reaction [[Paraquat affects reactive oxygen species metabolic process] which results in increased abundance of Reactive Oxygen Species], in Jejunum (PMID 34811946)
- tetramethylpyrazine inhibits the reaction [[Paraquat affects reactive oxygen species metabolic process] which results in increased abundance of Reactive Oxygen Species], in Lung (PMID 30744607)
- Paraquat affects regulation of cardiac muscle contraction by calcium ion signaling, in Myocytes, Cardiac (PMID 25092649)
- PRKAA2 gene mutant form inhibits the reaction [Paraquat affects regulation of cardiac muscle contraction by calcium ion signaling], in Myocytes, Cardiac (PMID 25092649)
- Paraquat promotes the reaction [MIR380 results in increased regulation of cell cycle], in Cell Line, Tumor (PMID 31368498)
- HFE protein alternative form affects the reaction [Paraquat affects regulation of mitochondrial membrane potential], in Astrocytes, Cells, Cultured (PMID 32540480)
- Paraquat affects regulation of mitochondrial membrane potential, in Bone Marrow (PMID 29287252)
- Paraquat affects regulation of mitochondrial membrane potential, in Spleen, Erythroid Cells (PMID 29287252)
- Paraquat affects regulation of mitochondrial membrane potential, in Astrocytes, Cells, Cultured (PMID 32540480)
- Paraquat results in increased regulation of neuroinflammatory response, in Mesencephalon (PMID 36108500)
- Paraquat affects regulation of olfactory learning, in Olfactory Bulb (PMID 33372994)
- Paraquat affects regulation of RNA splicing, in Brain (PMID 27111068)
- Paraquat affects regulation of RNA splicing, in Heart (PMID 27111068)
- Paraquat affects regulation of RNA splicing, in Kidney (PMID 27111068)
- Paraquat affects regulation of RNA splicing, in Liver (PMID 27111068)
- Paraquat affects regulation of RNA splicing, in Lung (PMID 27111068)
- Paraquat affects regulation of RNA splicing, in Muscle, Skeletal (PMID 27111068)
- Paraquat affects regulation of RNA splicing, in Spinal Cord (PMID 27111068)
- Paraquat affects regulation of RNA splicing, in Gastrointestinal Tract (PMID 27111068)
- Paraquat affects regulation of RNA splicing, in Genitalia, Female (PMID 27111068)
- [Paraquat affects regulation of RNA splicing] which affects the splicing of APAF1 exon, in Brain (PMID 27111068)
- [Paraquat affects regulation of RNA splicing] which affects the splicing of ATXN2 exon, in Brain (PMID 27111068)
- [Paraquat affects regulation of RNA splicing] which affects the splicing of CFTR exon, in Brain (PMID 27111068)
- [Paraquat affects regulation of RNA splicing] which affects the splicing of PIP4P1 exon, in Brain (PMID 27111068)
- [Paraquat affects regulation of RNA splicing] which affects the splicing of PLOD2 exon, in Brain (PMID 27111068)
- [Paraquat affects regulation of RNA splicing] which affects the splicing of SECISBP2 exon, in Brain (PMID 27111068)
- [Paraquat affects regulation of RNA splicing] which affects the splicing of SECISBP2 exon, in Heart (PMID 27111068)
- [Paraquat affects regulation of RNA splicing] which affects the splicing of SECISBP2 exon, in Kidney (PMID 27111068)
- [Paraquat affects regulation of RNA splicing] which affects the splicing of SECISBP2 exon, in Liver (PMID 27111068)
- [Paraquat affects regulation of RNA splicing] which affects the splicing of SECISBP2 exon, in Lung (PMID 27111068)
- [Paraquat affects regulation of RNA splicing] which affects the splicing of SECISBP2 exon, in Muscle, Skeletal (PMID 27111068)
- [Paraquat affects regulation of RNA splicing] which affects the splicing of SECISBP2 exon, in Spinal Cord (PMID 27111068)
- [Paraquat affects regulation of RNA splicing] which affects the splicing of SECISBP2 exon, in Gastrointestinal Tract (PMID 27111068)
- [Paraquat affects regulation of RNA splicing] which affects the splicing of SMARCC2 exon, in Brain (PMID 27111068)
- [Paraquat affects regulation of RNA splicing] which affects the splicing of TCERG1 exon, in Brain (PMID 27111068)
- [Paraquat affects regulation of RNA splicing] which affects the splicing of TIA1 exon, in Brain (PMID 27111068)
- [Paraquat affects regulation of RNA splicing] which affects the splicing of TIAL1 exon, in Brain (PMID 27111068)
- [Paraquat affects regulation of RNA splicing] which affects the splicing of USPL1 exon, in Brain (PMID 27111068)
- [enterotoxin C, staphylococcal analog results in decreased response to herbicide] which results in decreased susceptibility to Paraquat, in Lung (PMID 26099602)
- [enterotoxin C, staphylococcal analog results in decreased response to herbicide] which results in decreased susceptibility to Paraquat, in Spleen, T-Lymphocytes (PMID 26099602)
- naringin inhibits the reaction [Paraquat results in increased response to oxidative stress], in Lung (PMID 23603004)
- Paraquat results in increased response to oxidative stress, in Lung (PMID 23603004)
- Paraquat results in increased response to oxidative stress, in Sciatic Nerve (PMID 27788593)
- Acetylcysteine affects the reaction [[Paraquat affects RNA methylation] which affects the abundance of 6-methyladenine], in Neurons, Cell Line, Tumor (PMID 34425375)
- Paraquat affects RNA methylation, in Neurons, Cell Line, Tumor (PMID 34425375)
- [Paraquat affects RNA methylation] which affects the abundance of 6-methyladenine, in Neurons, Cell Line, Tumor (PMID 34425375)
- Paraquat results in decreased sensory perception of smell, in Olfactory Bulb (PMID 33372994)
- crocin inhibits the reaction [Paraquat results in decreased Sertoli cell proliferation], in Seminiferous Tubules (PMID 31911963)
- Paraquat results in decreased Sertoli cell proliferation, in Seminiferous Tubules (PMID 31911963)
- crocin inhibits the reaction [Paraquat results in decreased spermatogenesis], in Seminiferous Tubules (PMID 31911963)
- Paraquat results in decreased spermatogenesis, in Seminiferous Tubules (PMID 31911963)
- [Paraquat results in increased sphingolipid biosynthetic process] which results in increased abundance of Sphingolipids, in Mesencephalon (PMID 36108500)
- [Paraquat results in increased steroid biosynthetic process] which results in increased abundance of Steroids, in Mesencephalon (PMID 36108500)
- Paraquat results in decreased sucrose alpha-glucosidase activity, in Jejunum (PMID 34811946)
- ST2825 inhibits the reaction [Paraquat results in decreased sucrose alpha-glucosidase activity], in Jejunum (PMID 34811946)
- acetovanillone inhibits the reaction [[Maneb co-treated with Paraquat] results in increased superoxide anion generation], in Brain Stem, Locus Coeruleus (PMID 28202386)
- [Maneb co-treated with Paraquat] results in increased superoxide anion generation, in Brain Stem, Locus Coeruleus (PMID 28202386)
- [Paraquat co-treated with Maneb] affects superoxide anion generation, in Microglia, Cell Line (PMID 29568078)
- [[Paraquat co-treated with Maneb] affects superoxide anion generation] which results in increased abundance of Superoxides, in Microglia, Cell Line (PMID 29568078)
- Paraquat results in increased superoxide anion generation, in Substantia Nigra, Cell Line (PMID 25545062)
- Taurine inhibits the reaction [[[Paraquat co-treated with Maneb] affects superoxide anion generation] which results in increased abundance of Superoxides], in Microglia, Cell Line (PMID 29568078)
- AKT2 protein affects the reaction [Paraquat results in increased superoxide dismutase activity], in Myocytes, Cardiac (PMID 28115273)
- crocin inhibits the reaction [Paraquat results in decreased superoxide dismutase activity], in Testis (PMID 31911963)
- NME1 protein affects the reaction [Paraquat results in increased superoxide dismutase activity], in Blood (PMID 28077425)
- Paraquat affects superoxide dismutase activity, in Pulmonary Alveoli, Epithelial Cells (PMID 26935021)
- Paraquat results in decreased superoxide dismutase activity, in Lung (PMID 26708779, 26758514, 27375216)
- Paraquat results in decreased superoxide dismutase activity, in Kidney (PMID 30562684)
- Paraquat results in decreased superoxide dismutase activity, in Testis (PMID 31911963)
- Paraquat results in increased superoxide dismutase activity, in Myocytes, Cardiac (PMID 28115273)
- Paraquat results in increased superoxide dismutase activity, in Blood (PMID 28077425)
- Paraquat results in increased superoxide dismutase activity, in Jejunum (PMID 34811946)
- pirfenidone inhibits the reaction [Paraquat results in decreased superoxide dismutase activity], in Lung (PMID 29273418)
- plant extract, Puerariae Radix inhibits the reaction [Paraquat results in decreased superoxide dismutase activity], in Lung (PMID 26758514)
- resolvin D1 analog inhibits the reaction [Paraquat results in decreased superoxide dismutase activity], in Kidney (PMID 30562684)
- Resveratrol inhibits the reaction [Paraquat results in decreased superoxide dismutase activity], in Lung (PMID 26708779)
- SIRT1 protein affects the reaction [Paraquat affects superoxide dismutase activity], in Pulmonary Alveoli, Epithelial Cells (PMID 26935021)
- ST2825 inhibits the reaction [Paraquat results in increased superoxide dismutase activity], in Jejunum (PMID 34811946)
- T0901317 inhibits the reaction [Paraquat results in decreased superoxide dismutase activity], in Lung (PMID 28480221)
- thymoquinone inhibits the reaction [Paraquat results in decreased superoxide dismutase activity], in Lung (PMID 27375216)
- ATG7 protein affects the reaction [Paraquat results in decreased triglyceride biosynthetic process], in Keratinocytes, Cells, Cultured (PMID 28012437)
- Paraquat results in decreased triglyceride biosynthetic process, in Keratinocytes, Cells, Cultured (PMID 28012437)
- Paraquat results in increased ubiquinol-cytochrome-c reductase activity, in Jejunum (PMID 34811946)
- Paraquat results in decreased urate metabolic process, in Serum (PMID 33838153)
- [Paraquat results in decreased urate metabolic process] which results in increased abundance of Urea, in Serum (PMID 33838153)
- rhyncophylline inhibits the reaction [Paraquat results in decreased urate metabolic process], in Serum (PMID 33838153)
- rhyncophylline inhibits the reaction [[Paraquat results in decreased urate metabolic process] which results in increased abundance of Urea], in Serum (PMID 33838153)
- [GYY 4137 results in increased abundance of Hydrogen Sulfide] inhibits the reaction [Paraquat inhibits the reaction [Acetylcholine results in increased vasodilation]], in Aorta (PMID 26422756)
- [GYY 4137 results in increased abundance of Hydrogen Sulfide] inhibits the reaction [Paraquat inhibits the reaction [Acetylcholine results in increased vasodilation]], in Aorta, Mesenteric Arteries (PMID 26422756)
- Paraquat inhibits the reaction [Acetylcholine results in increased vasodilation], in Aorta (PMID 26422756)
- Paraquat inhibits the reaction [Acetylcholine results in increased vasodilation], in Aorta, Mesenteric Arteries (PMID 26422756)
- SIRT3 protein affects the reaction [[GYY 4137 results in increased abundance of Hydrogen Sulfide] inhibits the reaction [Paraquat inhibits the reaction [Acetylcholine results in increased vasodilation]]], in Aorta (PMID 26422756)
- SIRT3 protein affects the reaction [[GYY 4137 results in increased abundance of Hydrogen Sulfide] inhibits the reaction [Paraquat inhibits the reaction [Acetylcholine results in increased vasodilation]]], in Aorta, Mesenteric Arteries (PMID 26422756)
- tempol affects the reaction [SIRT3 protein affects the reaction [[GYY 4137 results in increased abundance of Hydrogen Sulfide] inhibits the reaction [Paraquat inhibits the reaction [Acetylcholine results in increased vasodilation]]]], in Aorta (PMID 26422756)
- tempol promotes the reaction [[GYY 4137 results in increased abundance of Hydrogen Sulfide] inhibits the reaction [Paraquat inhibits the reaction [Acetylcholine results in increased vasodilation]]], in Aorta (PMID 26422756)
- acetovanillone inhibits the reaction [[Paraquat co-treated with Maneb] affects walking behavior], in Forelimb (PMID 30797899)
- acetovanillone inhibits the reaction [[Paraquat co-treated with Maneb] affects walking behavior], in Hindlimb (PMID 30797899)
- Glyburide inhibits the reaction [[Maneb co-treated with Paraquat] affects walking behavior], in Hindlimb (PMID 34052309)
- [Maneb co-treated with Paraquat] affects walking behavior, in Hindlimb (PMID 34052309)
- [Paraquat co-treated with Maneb] affects walking behavior, in Forelimb (PMID 30797899)
- [Paraquat co-treated with Maneb] affects walking behavior, in Hindlimb (PMID 30797899)
- [Paraquat co-treated with Maneb] affects walking behavior (PMID 29568078)
- Taurine inhibits the reaction [[Paraquat co-treated with Maneb] affects walking behavior] (PMID 29568078)
